Organisms with evidence: Glycine max, Arabidopsis thaliana
Source: PlantCyc 17.0

Reactions in order:
1. adenosine + ATP => H+ + AMP + ADP (EC 2.7.1.20)
   enzyme: adenosine kinase [Arabidopsis thaliana], encoded by ADK1 (AT3G09820), ADK2 (AT5G03300); evidence: PMID 11115893. Note: Arabidopsis has two adenosine kinase genes, ADK1 and ADK2. Both enzymes have similar Kms for adenosine and ATP. A comparison of the Vmax/Km values of ADK1 and ADK2 indicates ADK2 has a 4-fold higher catalytic efficiency towards adenosine. ADK2 activity is sensitive to substrate inhibition by adenosine, whereas ADK1 is not. Both ADK1 and ADK2 are stimulated by phosphate at lower concentrations (5-10 mM), but inhibited at higher concentrations (>50 mM). Although they metabolize both adenosine and cytokinins, their catalytic properties with these substrates indicate they are primarily involved in adenosine salvage.

Genes (2): ADK1, ADK2

The pathway described above is: adenine and adenosine salvage VI

Identifier: PWY-6619
Pathway class: Adenine and Adenosine Salvage
Expected taxonomic range: Eukaryota; Bacteria; Archaea
References: PMID 8577746

Summary:
Adenosine nucleotides can be synthesized de novo. In that route AMP (AMP) is synthesized via inosine-5'-phosphate (IMP) and adenylo-succinate, which is converted to AMP by the action of adenylosuccinate lyase (see adenosine nucleotides de novo biosynthesis). Note that the free base adenine or the ribonucleoside adenosine are not produced via the de novo pathway. Many organisms can also recycle adenosine nucleotides by a combination of degradation and salvage pathways. The degradation pathways are responsible for the conversion of the nucleotides to the nucleoside (adenosine) and free base form (adenine), and further degradation to compounds that can be catabolized to basic building blocks (for example, see adenosine nucleotides degradation II). However, both adenosine and adenine can be salvaged by certain enzymes, and be converted back to nucleotide form. The enzyme adenosine kinase (EC 2.7.1.20) can phosphorylate adenosine directly to the mono-nucleotide AMP. The enzyme has been described in bacteria, yeast, plants and animals [PMID 5092557, 8577746, 11115893, 16511094, 17869216, 19329636]. Other routes from adenosine to AMP involve two steps, and are described in adenine and adenosine salvage I and adenine and adenosine salvage II. Either of these routes enables the organism to salvage the degradation products of adenosine nucleotides, and recycle them back to nucleotide form.
